4-hydroxybenzoate biosynthesis

Organism: Homo sapiens
Source: HumanCyc (gene list; steps from MetaCyc)

Reactions in order:
1. L-tyrosine + 2-oxoglutarate <=> 4-hydroxyphenylpyruvate + L-glutamate (EC 2.6.1.5; TYROSINE-AMINOTRANSFERASE-RXN)
   enzyme: tyrosine aminotransferase, encoded by TAT; cofactors: pyridoxal 5'-phosphate; evidence: experimental, PMID 6128088, 7999802. Note: Cytosolic tyrosine aminotransferase is specific to liver and catalyzes the conversion of L-tyrosine to p-hydroxyphenylpyruvate in a pyridoxal phosphate-dependent transamination. The enzyme is specific for α-ketoglutarate as amino group acceptor. A deficiency of tyrosine aminotransferase activity causes hereditary tyrosinemia type II, inherited as an autosomal recessive disorder (in [PMID 1973834, 6123525]). The native molecular mass of the human liver enzyme was determined by gel filtration chromatography. The protein showed isoelectric microheterogeneity [PMID 6128088].
   enzyme: Tyrosine aminotransferase, encoded by TAT. Note: The subunit molecular weight was determined by SDS-PAGE for recombinant enzyme expressed in HeLa cells [PMID 7999802].
2. H+ + 4-hydroxyphenylpyruvate + NADH => NAD+ + 3-(4-hydroxyphenyl)lactate (EC 1.1.1.237; HYDROXYPHENYLPYRUVATE-REDUCTASE-RXN)
   no enzyme is linked to this step in the database
3. (E)-4-coumaroyl-CoA + (R+)-3-(4-hydroxyphenyl)lactate <=> 4-coumarate + (R)-3-(4-hydroxyphenyl)lactoyl-CoA (EC 2.8.3.17; RXN-19897)
4. 4-coumarate + H2O => 4-hydroxybenzaldehyde + acetate (EC 3.7.1; RXN-8871)
5. 4-hydroxybenzaldehyde + NAD+ + H2O => 4-hydroxybenzoate + NADH + 2 H+ (EC 1.2.1.64; HYDROXYBENZALDEHYDE-OXIDATION-NAD-RXN)

Genes (2): TAT, GOT1L1

Identifier: PWY-5754
Synonyms: p-hydroxybenzoate biosynthesis I (eukaryotes)
Pathway class: 4-Hydroxybenzoate Biosynthesis
Linked pathways: 4-hydroxybenzoate -> ubiquinol-6 biosynthesis from 4-hydroxybenzoate (eukaryotic); chorismate -> chorismate biosynthesis I
Expected taxonomic range: Eukaryota
